Class: transporter

Ligands:
1. LY2928057 (antibody, binding, selective; human)
2. vamifeport (inhibitor, antagonist; pIC50 8.1; mouse; PMID 31638596)

Target: Ferroportin
Family: SLC40 iron transporter
Genes: human SLC40A1; mouse Slc40a1; rat Slc40a1